# carbohydrate 6-sulfotransferase 6
KEGG ortholog K09671
Symbol: CHST6
EC: 2.8.2.-

[Pathways]
Glycosaminoglycan biosynthesis - keratan sulfate (map00533)

[Diseases]
Macular corneal dystrophy (H00954)

[Functional classification]
KEGG Orthology (KO) > Brite Hierarchies > Protein families: metabolism > Glycosyltransferases
Glycosyltransferases > Unclassified > Sulfotransferases

[Genes in model organisms]
Homo sapiens (human): CHST6
Mus musculus (house mouse): Chst5
Rattus norvegicus (rat): Chst6
Danio rerio (zebrafish): chst6

[Cross-references]
GO: 0001517

[References]
Akama TO et al. Enzymatic synthesis in vitro of the disulfated disaccharide unit of corneal keratan sulfate. J Biol Chem 277:42505-13 (2002) doi:10.1074/jbc.M207412200
